Pathway figure: Lipid Metabolism and Cancer
Paper: Lipid Metabolism and Cancer. Hui Cheng, et al. Life (Basel). 2022 Jun;12(6):784. PMC9224822, F6

Caption: Lipid metabolism and autophagy. CMA (chaperone-mediated autophagy); FA (fatty acid); FAO (fatty acid oxidation); FFA (free fatty acid); Lamp (lysosome-associated membrane protein); LD (lipid drop); Hsc70 (heat shock homologous protein 71 kDa protein); lipid droplet surface proteins plin2 and plin3 are degraded by chaperone-mediated autophagy (CMA). The double membrane engulfs a portion of the whole LD to form autophagy bodies, which fuse with lysosomes to form autophagy lysosomes. Lysosomal acid lipase acts on lipids to form free fatty acids. Cytoplasmic lipase directly acts on the surface of LD and degrades lipids into fatty acids. Subsequently, fatty acid metabolism produces energy and metabolic intermediates via β- Oxidation in mitochondria. Lysosome-associated membrane protein type 2A (lamp2a) is a key protein in the CMA pathway. The accelerated degradation of lamp2a determines the loss of lysosomal membrane stability. It includes catabolism (fatty acid oxidation (FAO)), biosynthetic pathway (de novo fat formation), and storage of lipid droplets (LDS).
